Organism: Homo sapiens
Source: UniProt location, location

Members (10):
- DDX20, GEMIN2, GEMIN4, GEMIN5, GEMIN6, GEMIN7, GEMIN8, HABP4, SMN1, ZPR1

Category: Gem